Pathway figure: Schematic representation depicting the net effect of blueberry extract on targeting the PI3K/AKT/NFKB pathway in triple negative breast cancer
Paper: Phytochemicals: Current strategies for treating breast cancer. Bridg'ette B. Israel, et al. Oncol Lett. 2018 May;15(5):7471-7478. PMC5943681, F1
Text mining of the figure suggests these Homo sapiens genes: PIK3CG, PIK3R3, AKT1, AKT2, PIK3R5, PIK3CD, PIK3CA, PIK3CB, AKT3, PIK3R4, PIK3R6

Caption: Schematic representation depicting the net effect of blueberry extract on targeting the PI3K/AKT/NF-κB pathway in triple negative breast cancer. PI3K, phosphoinositide 3 kinase; AKT, protein kinase B; NF-κB, nuclear factor-κB.
